# RAD51 mutation
KEGG variant 5888v1, Homo sapiens
Type: Loss of function
Gene: RAD51  DNA repair protein RAD51 homolog 1 isoform 1

## Variations
- mutations; OmimVar: 179617

## Networks
- Double-strand break repair (nt06506)
- Interstrand crosslink repair (nt06508)

## Diseases
- Breast cancer (H00031)
- Fanconi anemia (H00238)

## References
- Kato M et al. Identification of Rad51 alteration in patients with bilateral breast cancer. J Hum Genet 45:133-7 (2000) doi:10.1007/s100380050199
- Uemura M et al. The canine RAD51 mutation leads to the attenuation of interaction with PALB2. Vet Comp Oncol 18:247-255 (2020) doi:10.1111/vco.12542
